8-C-Glucosylnaringenin (cpd16280) in ModelSEED biochemistry

formula C21H22O10, charge 0, mass 433.0; SMILES O=C1CC(c2ccc(O)cc2)Oc2c1c(O)cc(O)c2[C@@H]1O[C@H](CO)[C@@H](O)[C@H](O)[C@H]1O; InChIKey VPQWOQSQAVBHEV-GJNDOSSTSA-N

KEGG C16492

Formed in:
- Naringenin => 8-C-Glucosylnaringenin (rxn11515)
Consumed in:
- 8-C-Glucosylnaringenin => 4 H+ + Vitexin (rxn11516)